Anatomical Therapeutic Chemical (ATC) Classification (part 8 of 15)
KEGG BRITE hierarchy br08303

## J ANTIINFECTIVES FOR SYSTEMIC USE
    J02AC Triazole and tetrazole derivatives
      J02AC01 Fluconazole [DG:DG00371]
        D00322 Fluconazole (JP19/USP/INN)
        D01429 Fosfluconazole (JAN/INN)
      J02AC02 Itraconazole
        D00350 Itraconazole (JP19/USP)
      J02AC03 Voriconazole
        D00578 Voriconazole (JP19/USP/INN)
      J02AC04 Posaconazole
        D02555 Posaconazole (JAN/USAN/INN)
      J02AC05 Isavuconazole
        D10750 Isavuconazole (INN)
      J02AC06 Oteseconazole
        D11785 Oteseconazole (USAN/INN)
    J02AX Other antimycotics for systemic use
      J02AX01 Flucytosine
        D00323 Flucytosine (JP19/USP/INN)
      J02AX04 Caspofungin [DG:DG00636]
        D07626 Caspofungin (INN)
        D02501 Caspofungin acetate (JAN/USAN)
      J02AX05 Micafungin [DG:DG00637]
        D08218 Micafungin (INN)
        D02465 Micafungin sodium (JAN/USAN)
        D11010 Micafungin sodium hydrate (JAN)
      J02AX06 Anidulafungin
        D03211 Anidulafungin (USAN)
      J02AX07 Ibrexafungerp [DG:DG03047]
        D11544 Ibrexafungerp (USAN)
        D11545 Ibrexafungerp citrate (USAN)
      J02AX08 Rezafungin acetate
        D11198 Rezafungin acetate (USAN)
J04 ANTIMYCOBACTERIALS
  J04A DRUGS FOR TREATMENT OF TUBERCULOSIS
    J04AA Aminosalicylic acid and derivatives
      J04AA01 4-Aminosalicylic acid [DG:DG00638]
        D00162 Aminosalicylic acid (USP)
        D00875 Aminosalicylate sodium (USP)
        D05460 Phenyl aminosalicylate (USAN)
      J04AA02 Sodium aminosalicylate
        D00875 Aminosalicylate sodium (USP)
      J04AA03 Calcium aminosalicylate
        D03368 Calcium para-aminosalicylate (JP19)
    J04AB Antibiotics
      J04AB01 Cycloserine
        D00877 Cycloserine (JP19/USP/INN)
      J04AB02 Rifampicin [DG:DG00639]
        D00211 Rifampin (USP)
        D08479 Rifampicin sodium
      J04AB03 Rifamycin [DG:DG00640]
        D02549 Rifamycin (USAN/INN)
        D08480 Rifamycin sodium (USAN)
      J04AB04 Rifabutin
        D00424 Rifabutin (JAN/USP/INN)
      J04AB05 Rifapentine
        D00879 Rifapentine (USAN/INN)
      J04AB06 Enviomycin [DG:DG01219]
        D07897 Enviomycin (INN)
        D03278 Enviomycin sulfate (JP19)
      J04AB30 Capreomycin [DG:DG00641]
        D07607 Capreomycin (INN)
        D00135 Capreomycin sulfate (JAN/USP)
    J04AC Hydrazides
      J04AC01 Isoniazid [DG:DG00642]
        D00346 Isoniazid (JP19/USP/INN)
        D01501 Isoniazid calcium pyruvinate (JAN)
        D02002 Isoniazid sodium methanesulfonate hydrate (JAN)
        D09773 Isoniazid glucuronate sodium (JAN)
      J04AC02 Ftivazide
        D13017 Ftivazid (INN)
      J04AC51 Isoniazid, combinations
        D11578 Rifampin and isoniazid
    J04AD Thiocarbamide derivatives
      J04AD01 Protionamide
        D01195 Prothionamide (JP19)
      J04AD02 Tiocarlide
        D07246 Tiocarlide (INN)
      J04AD03 Ethionamide
        D00591 Ethionamide (JP19/USP/INN)
    J04AK Other drugs for treatment of tuberculosis
      J04AK01 Pyrazinamide
        D00144 Pyrazinamide (JP19/USP/INN)
      J04AK02 Ethambutol [DG:DG00643]
        D07925 Ethambutol (INN)
        D00878 Ethambutol hydrochloride (JP19/USP)
      J04AK03 Terizidone
        D07247 Terizidone (INN)
      J04AK04 Morinamide
        D07248 Morinamide (INN)
      J04AK05 Bedaquiline [DG:DG00644]
        D09872 Bedaquiline (USAN/INN)
        D09873 Bedaquiline fumarate (JAN/USAN)
      J04AK06 Delamanid
        D09785 Delamanid (JAN/USAN)
      J04AK07 Thioacetazone
        D08584 Thioacetazone (INN)
      J04AK08 Pretomanid
        D10722 Pretomanid (USAN/INN)
    J04AM Combinations of drugs for treatment of tuberculosis
      J04AM01 Streptomycin and isoniazid
      J04AM02 Rifampicin and isoniazid
      J04AM03 Ethambutol and isoniazid
      J04AM04 Thioacetazone and isoniazid
      J04AM05 Rifampicin, pyrazinamide and isoniazid
        D10210 Rifampin, isoniazid and pyrazinamide
      J04AM06 Rifampicin, pyrazinamide, ethambutol and isoniazid
      J04AM07 Rifampicin, ethambutol and isoniazid
      J04AM08 Isoniazid, sulfamethoxazole and trimethoprim
      J04AM09 Pyrazinamide, ethambutol, isoniazid and lomefloxacin
      J04AM10 Pyrazinamide, ethambutol, protionamide and lomefloxacin
      J04AM11 Rifabutin, pyrazinamide and protionamide
      J04AM12 Rifampicin, pyrazinamide, isoniazid and levofloxacin
  J04B DRUGS FOR TREATMENT OF LEPRA
    J04BA Drugs for treatment of lepra
      J04BA01 Clofazimine
        D00278 Clofazimine (JAN/USP/INN)
      J04BA02 Dapsone
        D00592 Dapsone (USP)
      J04BA03 Aldesulfone sodium
        D02521 Aldesulfone sodium (INN)
      J04BA50 Dapsone and rifampicin
      J04BA51 Dapsone, rifampicin and clofazimine
J05 ANTIVIRALS FOR SYSTEMIC USE
  J05A DIRECT ACTING ANTIVIRALS
    J05AA Thiosemicarbazones
      J05AA01 Metisazone
        D02496 Methisazone (USAN)
    J05AB Nucleosides and nucleotides excl. reverse transcriptase inhibitors [DG:DG02840]
      J05AB01 Aciclovir [DG:DG00406]
        D00222 Acyclovir (USP)
        D02764 Acyclovir sodium (USAN)
      J05AB02 Idoxuridine
        D00342 Idoxuridine (JP19/USP/INN)
      J05AB03 Vidarabine [DG:DG00645]
        D06298 Vidarabine (JAN)
        D00406 Vidarabine (USAN)
        D06299 Vidarabine phosphate (USAN)
        D06300 Vidarabine sodium phosphate (USAN)
      J05AB06 Ganciclovir [DG:DG00646]
        D00333 Ganciclovir (JAN/USP/INN)
        D04301 Ganciclovir sodium (USAN)
      J05AB09 Famciclovir
        D00317 Famciclovir (JAN/USP/INN)
      J05AB11 Valaciclovir [DG:DG00647]
        D08664 Valaciclovir (INN)
        D00398 Valacyclovir hydrochloride (USP)
        D10518 Valaciclovir hydrochloride hydrate (JAN)
      J05AB12 Cidofovir [DG:DG00648]
        C06909 Cidofovir
        D00273 Cidofovir (USAN/INN)
      J05AB13 Penciclovir [DG:DG00408]
        D05407 Penciclovir (USAN/INN)
        D02124 Penciclovir sodium (USAN)
      J05AB14 Valganciclovir [DG:DG00649]
        D02495 Valganciclovir (INN)
        D03256 Valganciclovir hydrochloride (JAN/USP)
      J05AB15 Brivudine
        D07249 Brivudine (INN)
      J05AB16 Remdesivir
        D11472 Remdesivir (JAN/USAN)
      J05AB17 Brincidofovir
        D10547 Brincidofovir (JAN/USAN)
      J05AB18 Molnupiravir
        D11943 Molnupiravir (JAN/USAN)
    J05AC Cyclic amines
      J05AC02 Rimantadine [DG:DG00650]
        D08483 Rimantadine (INN)
        D00901 Rimantadine hydrochloride (USP)
      J05AC03 Tromantadine [DG:DG00405]
        D07199 Tromantadine (INN)
        D08652 Tromantadine hydrochloride
    J05AD Phosphonic acid derivatives
      J05AD01 Foscarnet [DG:DG00651]
        C06456 Phosphonoformate
        D00579 Foscarnet sodium (USP/INN)
        D02267 Foscarnet sodium hydrate (JAN)
      J05AD02 Fosfonet [DG:DG00652]
        C05682 Phosphonoacetate
        D04254 Fosfonet sodium (USAN/INN)
    J05AE Protease inhibitors [DG:DG01647]
      J05AE01 Saquinavir [DG:DG00653]
        D00429 Saquinavir (JAN/USP/INN)
        D01160 Saquinavir mesylate (USP)
      J05AE02 Indinavir [DG:DG00654]
        C07051 Indinavir
        D03833 Indinavir (USAN)
        D00897 Indinavir sulfate (USP)
        D02861 Indinavir sulfate ethanolate (JAN)
      J05AE03 Ritonavir
        D00427 Ritonavir (JAN/USP/INN)
      J05AE04 Nelfinavir [DG:DG00655]
        D08259 Nelfinavir (INN)
        D00899 Nelfinavir mesylate (USAN/INN)
      J05AE05 Amprenavir
        D00894 Amprenavir (JAN/USAN/INN)
      J05AE07 Fosamprenavir [DG:DG00656]
        D02497 Fosamprenavir (INN)
        D02867 Fosamprenavir calcium hydrate (JAN)
        D03835 Fosamprenavir calcium (USAN)
        D03837 Fosamprenavir sodium (USAN)
      J05AE08 Atazanavir [DG:DG00657]
        D07471 Atazanavir (INN)
        D01276 Atazanavir sulfate (JAN/USAN)
      J05AE09 Tipranavir [DG:DG00658]
        D08605 Tipranavir (INN)
        D03843 Tipranavir disodium (USAN)
      J05AE10 Darunavir [DG:DG00659]
        D03656 Darunavir (USAN/INN)
        D06478 Darunavir ethanolate (JAN)
        D12637 Darunavir hydrate
        D12752 Darunavir propylene glycolate
      J05AE16 Ensitrelvir [DG:DG03269]
        D12619 Ensitrelvir (USAN/INN)
        D12353 Ensitrelvir fumarate (USAN)
      J05AE30 Nirmatrelvir and ritonavir
        D12269 Nirmatrelvir and ritonavir
    J05AF Nucleoside and nucleotide reverse transcriptase inhibitors [DG:DG01890]
      J05AF01 Zidovudine
        D00413 Zidovudine (JP19/USP/INN)
      J05AF02 Didanosine
        D00296 Didanosine (JAN/USP/INN)
      J05AF03 Zalcitabine
        D00412 Zalcitabine (JAN/USP/INN)
      J05AF04 Stavudine
        D00445 Stavudine (USAN/INN)
      J05AF05 Lamivudine
        D00353 Lamivudine (JAN/USP/INN)
      J05AF06 Abacavir [DG:DG00660]
        D07057 Abacavir (INN)
        D00891 Abacavir sulfate (JAN/USP)
        D02734 Abacavir succinate (USAN)
      J05AF07 Tenofovir disoproxil [DG:DG01223]
        D01982 Tenofovir disoproxil fumarate (JAN/USAN)
        D10834 Tenofovir disoproxil phosphate
        D11391 Tenofovir disoproxil maleate
      J05AF08 Adefovir dipivoxil
        D01655 Adefovir dipivoxil (USAN)
      J05AF09 Emtricitabine
        D01199 Emtricitabine (JAN/USAN/INN)
      J05AF10 Entecavir [DG:DG00661]
        D07896 Entecavir (INN)
        D04008 Entecavir (USP)
      J05AF11 Telbivudine
        D06675 Telbivudine (USAN/INN)
      J05AF12 Clevudine
        D03537 Clevudine (USAN)
      J05AF13 Tenofovir alafenamide [DG:DG01223]
        D10428 Tenofovir alafenamide (USAN/INN)
        D10605 Tenofovir alafenamide fumarate (JAN/USAN)
        D13304 Tenofovir alafenamide monofumarate (USAN)
    J05AG Non-nucleoside reverse transcriptase inhibitors [DG:DG01889]
      J05AG01 Nevirapine
        D00435 Nevirapine (JAN/USP/INN)
      J05AG02 Delavirdine [DG:DG00662]
        D07782 Delavirdine (INN)
        D00895 Delavirdine mesylate (USAN)
      J05AG03 Efavirenz
        D00896 Efavirenz (JAN/USP/INN)
      J05AG04 Etravirine
        D04112 Etravirine (JAN/USAN/INN)
      J05AG05 Rilpivirine [DG:DG00663]
        D09720 Rilpivirine (JAN/USAN/INN)
        D09958 Rilpivirine hydrochloride (JAN/USAN)
      J05AG06 Doravirine
        D10624 Doravirine (JAN/USAN/INN)
      J05AG07 Elsulfavirine
        D13018 Elsulfavirine (INN)
    J05AH Neuraminidase inhibitors [DG:DG02842]
      J05AH01 Zanamivir [DG:DG00664]
        D00902 Zanamivir (USP/INN)
        D01937 Zanamivir hydrate (JAN)
      J05AH02 Oseltamivir [DG:DG00665]
        D08306 Oseltamivir (INN)
        D00900 Oseltamivir phosphate (JAN/USP)
      J05AH03 Peramivir
        D03829 Peramivir (USAN/INN)
      J05AH04 Laninamivir [DG:DG01201]
        D09410 Laninamivir (INN)
        D09547 Laninamivir octanoate hydrate (JAN)
    J05AJ Integrase inhibitors [DG:DG03135]
      J05AJ01 Raltegravir [DG:DG00666]
        D06676 Raltegravir (INN)
        D07133 Raltegravir potassium (JAN/USAN)
      J05AJ02 Elvitegravir
        D06677 Elvitegravir (JAN/USAN)
      J05AJ03 Dolutegravir [DG:DG00667]
        D10066 Dolutegravir (USAN)
        D10113 Dolutegravir sodium (JAN/USAN)
      J05AJ04 Cabotegravir [DG:DG01628]
        D10548 Cabotegravir (JAN/USAN/INN)
        D10549 Cabotegravir sodium (JAN/USAN)
    J05AP Antivirals for treatment of HCV infections
      J05AP01 Ribavirin
        D00423 Ribavirin (JP19/USP/INN)
      J05AP02 Telaprevir
        D09012 Telaprevir (JAN/USAN/INN)
      J05AP03 Boceprevir
        D08876 Boceprevir (INN/USAN)
      J05AP04 Faldaprevir
        D10462 Faldaprevir sodium (JAN/USAN)
      J05AP05 Simeprevir [DG:DG01246]
        D10081 Simeprevir (JAN/USAN)
        D10469 Simeprevir sodium (JAN)
      J05AP06 Asunaprevir
        D10093 Asunaprevir (JAN/USAN)
      J05AP07 Daclatasvir [DG:DG01669]
        D10065 Daclatasvir (USAN)
        D10105 Daclatasvir dihydrochloride (USAN)
      J05AP08 Sofosbuvir
        D10366 Sofosbuvir (JAN/USAN/INN)
      J05AP09 Dasabuvir [DG:DG01886]
        D10553 Dasabuvir (USAN/INN)
        D10581 Dasabuvir sodium hydrate
      J05AP10 Elbasvir
        D10625 Elbasvir (JAN/USAN/INN)
      J05AP11 Grazoprevir [DG:DG03051]
        D11565 Grazoprevir (USAN/INN)
        D10639 Grazoprevir (USAN)
      J05AP12 Coblopasvir
        D12247 Coblopasvir (INN)
      J05AP13 Ravidasvir [DG:DG03286]
        D12744 Ravidasvir (USAN/INN)
        D12745 Ravidasvir hydrochloride (USAN)
      J05AP14 Narlaprevir
        D09644 Narlaprevir (USAN/INN)
      J05AP51 Sofosbuvir and ledipasvir
        D10578 Ledipasvir and sofosbuvir
      J05AP52 Dasabuvir, ombitasvir, paritaprevir and ritonavir
        D10582 Dasabuvir, ombitasvir, paritaprevir and ritonavir
      J05AP53 Ombitasvir, paritaprevir and ritonavir
        D10745 Ombitasvir, paritaprevir and ritonavir
      J05AP54 Elbasvir and grazoprevir
        D10778 Elbasvir and grazoprevir
      J05AP55 Sofosbuvir and velpatasvir
        D10827 Sofosbuvir and velpatasvir
      J05AP56 Sofosbuvir, velpatasvir and voxilaprevir
        D10900 Sofosbuvir, velpatasvir and voxilaprevir
      J05AP57 Glecaprevir and pibrentasvir
        D11014 Glecaprevir and pibrentasvir
      J05AP58 Daclatasvir, asunaprevir and beclabuvir
        D10882 Daclatasvir, asunaprevir and beclabuvir
    J05AR Antivirals for treatment of HIV infections, combinations
      J05AR01 Zidovudine and lamivudine
        D07507 Zidovudine and lamivudine
      J05AR02 Lamivudine and abacavir
        D08775 Abacavir sulfate and lamivudine
      J05AR03 Tenofovir disoproxil and emtricitabine
        D02297 Emtricitabine and tenofovir disoproxil
      J05AR04 Zidovudine, lamivudine and abacavir
        D10838 Abacavir, lamivudine and zidovudine
      J05AR05 Zidovudine, lamivudine and nevirapine
        D11521 Lamivudine, nevirapine and zidovudine
      J05AR06 Emtricitabine, tenofovir disoproxil and efavirenz
        D10851 Efavirenz, emtricitabine and tenofovir disoproxil
      J05AR07 Stavudine, lamivudine and nevirapine
      J05AR08 Emtricitabine, tenofovir disoproxil and rilpivirine
        D10571 Rilpivirine hydrochloride, tenofovir disoproxil fumarate and emtricitabine
      J05AR09 Emtricitabine, tenofovir disoproxil, elvitegravir and cobicistat
        D10756 Elvitegravir, cobicistat, emtricitabine and tenofovir disoproxil
      J05AR10 Lopinavir and ritonavir
        D02498 Lopinavir and ritonavir
      J05AR11 Lamivudine, tenofovir disoproxil and efavirenz
        D11392 Efavirenz, lamivudine and tenofovir disoproxil fumarate
      J05AR12 Lamivudine and tenofovir disoproxil
        D11395 Lamivudine and tenofovir disoproxil
      J05AR13 Lamivudine, abacavir and dolutegravir
        D10600 Dolutegravir, abacavir and lamivudine
      J05AR14 Darunavir and cobicistat
        D10832 Darunavir and cobicistat
      J05AR15 Atazanavir and cobicistat
        D10753 Atazanavir and cobicistat
      J05AR16 Lamivudine and raltegravir
        D10754 Lamivudine and raltegravir
      J05AR17 Emtricitabine and tenofovir alafenamide
        D10835 Emtricitabine and tenofovir alafenamide
      J05AR18 Emtricitabine, tenofovir alafenamide, elvitegravir and cobicistat
        D10755 Elvitegravir, cobicistat, emtricitabine and tenofovir alafenamide
      J05AR19 Emtricitabine, tenofovir alafenamide and rilpivirine
        D10836 Emtricitabine, rilpivirine and tenofovir alafenamide
      J05AR20 Emtricitabine, tenofovir alafenamide and bictegravir
        D11039 Bictegravir, emtricitabine and tenofovir alafenamide
      J05AR21 Dolutegravir and rilpivirine
        D11282 Dolutegravir sodium and rilpivirine hydrochloride
      J05AR22 Emtricitabine, tenofovir alafenamide, darunavir and cobicistat
        D11382 Darunavir, cobicistat, emtricitabine and tenofovir alafenamide
      J05AR23 Atazanavir and ritonavir
      J05AR24 Lamivudine, tenofovir disoproxil and doravirine
        D11396 Doravirine, lamivudine and tenofovir disoproxil
      J05AR25 Lamivudine and dolutegravir
        D11522 Dolutegravir and lamivudine
      J05AR26 Darunavir and ritonavir
      J05AR27 Lamivudine, tenofovir disoproxil and dolutegravir
      J05AR28 Stavudine and lamivudine
      J05AR29 Emtricitabine, tenofovir alafenamide and dolutegravir
    J05AX Other antivirals
      J05AX01 Moroxydine
        D07250 Moroxydine (INN)
      J05AX02 Lysozyme [DG:DG00409]
        D08152 Lysozyme (DCF)
        D03332 Lysozyme hydrochloride (JP19)
      J05AX05 Inosine pranobex
        D01995 Inosine pranobex (JAN)
      J05AX06 Pleconaril
        D05528 Pleconaril (USAN/INN)
      J05AX07 Enfuvirtide
        D02499 Enfuvirtide (USAN/INN)
      J05AX09 Maraviroc
        D06670 Maraviroc (JAN/INN)
      J05AX10 Maribavir
        D04859 Maribavir (JAN/USAN/INN)
      J05AX13 Umifenovir
        D10558 Umifenovir (INN)
      J05AX17 Enisamium iodide
        D11249 Enisamium iodide (INN)
      J05AX18 Letermovir
        D10801 Letermovir (JAN/USAN/INN)
      J05AX19 Tilorone
        D06149 Tilorone hydrochloride (USAN)
      J05AX21 Pentanedioic acid imidazolyl ethanamide
        D11250 Pentanedioic acid imidazolyl ethanamide
      J05AX23 Ibalizumab
        D09575 Ibalizumab (USAN/INN)
      J05AX24 Tecovirimat [DG:DG03049]
        D09390 Tecovirimat (USAN/INN)
        D11557 Tecovirimat hydrate (JAN)
      J05AX25 Baloxavir marboxil
        D11021 Baloxavir marboxil (JAN/USAN/INN)
      J05AX26 Amenamevir
        D10564 Amenamevir (JAN/INN)
      J05AX27 Favipiravir
        D09537 Favipiravir (JAN/USAN/INN)
      J05AX28 Bulevirtide [DG:DG03116]
        D11877 Bulevirtide (USAN/INN)
        D11878 Bulevirtide acetate
      J05AX29 Fostemsavir [DG:DG03096]
        D10707 Fostemsavir (USAN)
        D10708 Fostemsavir tromethamine (USAN)
      J05AX31 Lenacapavir [DG:DG03165]
        D12161 Lenacapavir (USAN/INN)
        D12162 Lenacapavir sodium (JAN/USAN)
      J05AX32 Riamilovir
        D13019 Riamilovir (INN)
      J05AX33 Labuvirtide
        D13020 Labuvirtide (INN)
J06 IMMUNE SERA AND IMMUNOGLOBULINS
  J06A IMMUNE SERA
    J06AA Immune sera
      J06AA01 Diphtheria antitoxin [DG:DG00668]
        D06480 Diphtheria antitoxin
        D03925 Freeze-dried diphtheria antitoxin, equine (JP19)
      J06AA02 Tetanus antitoxin [DG:DG00669]
        D06088 Tetanus antitoxin
        D06513 Freeze-dried tetanus antitoxin, equine (JAN)
      J06AA03 Snake venom antiserum
      J06AA04 Botulinum antitoxin
      J06AA05 Gas-gangrene sera
      J06AA06 Rabies serum
        D03044 Antirabies serum
  J06B IMMUNOGLOBULINS
    J06BA Immunoglobulins, normal human
      J06BA01 Immunoglobulins, normal human, for extravascular adm.
        D06458 Globulin, immune (USP)
        D08779 pH4 Treated human normal immunoglobulin
        D13027 pH4-Treated acidic normal human immunoglovulin and vorhyaluronidase alfa (genetical recombination)
      J06BA02 Immunoglobulins, normal human, for intravascular adm.
        D06458 Globulin, immune (USP)
        D08779 pH4 Treated human normal immunoglobulin
        D08783 Polyethylene glycol treated human normal immunoglobulin
        D08785 Freeze-dried ion-exchange-resin treated human normal immunoglobulin
        D08786 Freeze-dried sulfonated human normal immunoglobulin
        D08788 Freeze-dried polyethylene glycol treated human normal immunoglobulin
    J06BB Specific immunoglobulins
      J06BB01 Anti-D (rh) immunoglobulin
      J06BB02 Tetanus immunoglobulin [DG:DG00670]
        D06089 Tetanus immune globulin (USP)
        D08782 Polyethylene glycol treated human anti-tetanus immunoglobulin
        D08791 Freeze-dried human anti-tetanus immunoglobulin
        D08801 Human anti-tetanus immunoglobulin
      J06BB03 Varicella/zoster immunoglobulin
        D06284 Varicella-zoster immune globulin (USP)
      J06BB04 Hepatitis B immunoglobulin
        D04431 Hepatitis B immune globulin (USP)
      J06BB05 Rabies immunoglobulin
        D05686 Rabies immune globulin (USP)
      J06BB06 Rubella immunoglobulin
      J06BB07 Vaccinia immunoglobulin
        D06271 Vaccinia immune globulin (USP)
      J06BB08 Staphylococcus immunoglobulin
      J06BB09 Cytomegalovirus immunoglobulin
      J06BB10 Diphtheria immunoglobulin
      J06BB11 Hepatitis A immunoglobulin
      J06BB12 Encephalitis, tick borne immunoglobulin
      J06BB13 Pertussis immunoglobulin
        D05444 Pertussis immune globulin (USP)
      J06BB14 Measles immunoglobulin
      J06BB15 Mumps immunoglobulin
      J06BB19 Anthrax immunoglobulin
      J06BB30 Combinations
    J06BC Antibacterial monoclonal antibodies
      J06BC01 Nebacumab
        D05126 Nebacumab (USAN/INN)
      J06BC02 Raxibacumab
        D05706 Raxibacumab (USAN/INN)
      J06BC03 Bezlotoxumab
        D10453 Bezlotoxumab (USAN/INN)
      J06BC04 Obiltoxaximab
        D10776 Obiltoxaximab (USAN/INN)
    J06BD Antiviral monoclonal antibodies
      J06BD01 Palivizumab
        D02737 Palivizumab (USAN/INN)
      J06BD02 Motavizumab
        D06621 Motavizumab (USAN/INN)
      J06BD03 Tixagevimab and cilgavimab
        D12262 Tixagevimab and cilgavimab
      J06BD04 Ansuvimab
        D11875 Ansuvimab (USAN)
      J06BD05 Sotrovimab
        D12014 Sotrovimab (USAN/INN)
      J06BD06 Regdanvimab
        D12241 Regdanvimab (INN)
      J06BD07 Casirivimab and imdevimab
        D12142 Casirivimab and imdevimab
      J06BD08 Nirsevimab
        D11380 Nirsevimab (USAN)
      J06BD09 Sipavibart
        D12974 Sipavibart (INN)
      J06BD10 Clesrovimab
        D12153 Clesrovimab (USAN)
      J06BD11 Libevitug
        D13237 Libevitug (INN)
J07 VACCINES
  J07A BACTERIAL VACCINES
    J07AC Anthrax vaccines
      J07AC01 Anthrax antigen
    J07AD Brucellosis vaccines
      J07AD01 Brucella antigen
    J07AE Cholera vaccines
      J07AE01 Cholera, inactivated, whole cell
        D03530 Cholera vaccine, live, oral
      J07AE02 Cholera, live attenuated
      J07AE51 Cholera, combinations with typhoid vaccine, inactivated, whole cell
    J07AF Diphtheria vaccines
      J07AF01 Diphtheria toxoid [DG:DG00671]
        D03926 Diphtheria toxoid (JP19)
        D03927 Adsorbed diphtheria toxoid for adult use (JP19)
    J07AG Haemophilus influenzae b vaccines
      J07AG01 Haemophilus influenzae b, purified antigen conjugated
      J07AG51 Haemophilus influenzae b, combinations with toxoids
        D09189 Haemophilus b conjugate vaccine (tetanus toxoid conjugate)
      J07AG52 Haemophilus influenzae b, combinations with pertussis and toxoids
      J07AG53 Haemophilus influenzae b, combinations with meningococcus C, conjugated
      J07AG54 Haemophilus influenzae b, combinations with meningococcus C, Y, conjugated
    J07AH Meningococcal vaccines
      J07AH01 Meningococcus A, purified polysaccharides antigen
      J07AH02 Other meningococcal monovalent purified polysaccharides antigen
      J07AH03 Meningococcus A,C, bivalent purified polysaccharides antigen
      J07AH04 Meningococcus A,C,Y,W-135, tetravalent purified polysaccharides antigen
      J07AH05 Other meningococcal polyvalent purified polysaccharides antigen
      J07AH06 Meningococcus B, outer membrane vesicle vaccine
      J07AH07 Meningococcus C, purified polysaccharides antigen conjugated
        D06415 Meningococcal polysaccharide vaccine group C
      J07AH08 Meningococcus A,C,Y,W-135, tetravalent purified polysaccharides antigen conjugated
        D10535 Meningococcus A,C,Y,W-135, tetravalent purified polysaccharides antigen conjugated
        D12436 Tetravalent meningococcal vaccine (tetanus toxoid conjugate)
      J07AH09 Meningococcus B, multicomponent vaccine
      J07AH10 Meningococcus A, purified polysaccharides antigen conjugated
      J07AH11 Meningococcus A,B,C,Y,W-135, pentavalent purified polysaccharides antigen conjugated and factor H binding protein
    J07AJ Pertussis vaccines
      J07AJ01 Pertussis, inactivated, whole cell
      J07AJ02 Pertussis, purified antigen
        D05445 Adsorbed purified pertussis vaccine (JP19)
      J07AJ51 Pertussis, inactivated, whole cell, combinations with toxoids
      J07AJ52 Pertussis, purified antigen, combinations with toxoids
    J07AK Plague vaccines
      J07AK01 Plague, inactivated, whole cell
    J07AL Pneumococcal vaccines
      J07AL01 Pneumococcus, purified polysaccharides antigen
        D08776 Pneumococcal vaccine polyvalent
      J07AL02 Pneumococcus, purified polysaccharides antigen conjugated
        D10213 Pneumococcal polysaccharide conjugate vaccine (adsorbed)
        D10455 Pneumococcal 13-valent conjugate vaccine
        D12205 Pneumococcal 15-valent conjugate vaccine
        D12207 Pneumococcal 20-valent conjugate vaccine
        D13153 Pneumococcal 21-valent conjugate vaccine
      J07AL52 Pneumococcus purified polysaccharides antigen and Haemophilus influenzae, conjugated
        D10601 Pneumococcal 10-valent conjugate vaccine
    J07AM Tetanus vaccines
      J07AM01 Tetanus toxoid [DG:DG00673]
        D06547 Tetanus toxoid (USP)
        D05316 Tetanus toxoid adsorbed (USP)
      J07AM51 Tetanus toxoid, combinations with diphtheria toxoid
        D05256 Diphtheria-tetanus combined toxoid (JAN)
        D05257 Adsorbed diphtheria-tetanus combined toxoid (JP19)
      J07AM52 Tetanus toxoid, combinations with tetanus immunoglobulin
    J07AN Tuberculosis vaccines
      J07AN01 Tuberculosis, live attenuated
        D03063 BCG vaccine (USP)
    J07AP Typhoid vaccines
      J07AP01 Typhoid, oral, live attenuated
        D06261 Typhoid vaccine
      J07AP02 Typhoid, inactivated, whole cell
      J07AP03 Typhoid, purified polysaccharide antigen
        D12923 Purified Vi polysaccharide typhoid vaccine
      J07AP10 Typhoid, combinations with paratyphi types
    J07AR Typhus (exanthematicus) vaccines
      J07AR01 Typhus exanthematicus, inactivated, whole cell
    J07AX Other bacterial vaccines
      J07AX01 Leptospira vaccines
  J07B VIRAL VACCINES
    J07BA Encephalitis vaccines
      J07BA01 Encephalitis, tick borne, inactivated, whole virus
        D12206 Tick-borne encephalitis vaccine
      J07BA02 Encephalitis, Japanese, inactivated, whole virus
        D05313 Japanese encephalitis vaccine (JAN)
      J07BA03 Encephalitis, Japanese, live attenuated
    J07BB Influenza vaccines
      J07BB01 Influenza, inactivated, whole virus [DG:DG00674]
        D04536 Influenza virus vaccine (USP)
        D05182 Influenza HA vaccine (JP19)
        D10215 Adsorbed influenza virus vaccine (H5N1)
      J07BB02 Influenza, inactivated, split virus or surface antigen
        D09725 Emulsified influenza HA vaccine (A/H1N1)
      J07BB03 Influenza, live attenuated
        D12874 Influenza vaccine live, intranasal
      J07BB04 Influenza, virus like particles
      J07BB05 Influenza, RNA-based vaccine
      J07BB55 Influenza and covid-19, RNA-based vaccine
    J07BC Hepatitis vaccines
      J07BC01 Hepatitis B, purified antigen
        D04432 Hepatitis B virus vaccine inactivated
        D05324 Adsorbed hepatitis B vaccine (huGK-14 cell origin) (JAN)
        D06475 Adsorbed hepatitis B vaccine (JP19)
      J07BC02 Hepatitis A, inactivated, whole virus
        D08778 Hepatitis A vaccine inactivated
      J07BC20 Combinations
    J07BD Measles vaccines
      J07BD01 Measles, live attenuated
        D04866 Freeze-dried live attenuated measles vaccine (JP19)
      J07BD51 Measles, combinations with mumps, live attenuated
      J07BD52 Measles, combinations with mumps and rubella, live attenuated
        D13293 Freeze-dried live attenuated measles-mumps-rubella combined vaccine
      J07BD53 Measles, combinations with rubella, live attenuated
        D08804 Freeze-dried live attenuated measles-rubella combined vaccine
      J07BD54 Measles, combinations with mumps, rubella and varicella, live attenuated
    J07BE Mumps vaccines
      J07BE01 Mumps, live attenuated
        D05089 Freeze-dried live attenuated mumps vaccine (JP19)
    J07BF Poliomyelitis vaccines
      J07BF01 Poliomyelitis oral, monovalent, live attenuated
        D05544 Live oral polimyelitis vaccine (JAN)
      J07BF02 Poliomyelitis oral, trivalent, live attenuated
      J07BF03 Poliomyelitis, trivalent, inactivated, whole virus
      J07BF04 Poliomyelitis oral, bivalent, live attenuated
    J07BG Rabies vaccines
      J07BG01 Rabies, inactivated, whole virus
        D06504 Rabies vaccine
    J07BH Rota virus diarrhea vaccines
      J07BH01 Rota virus, live attenuated
        D10193 Live attenuated human rota virus vaccine, oral
      J07BH02 Rota virus, pentavalent, live, reassorted
        D10211 Rotavirus vaccine, live, oral, pentavalent
    J07BJ Rubella vaccines
      J07BJ01 Rubella, live attenuated
        D06512 Freeze-dried live attenuated rubella vaccine (JP19)
      J07BJ51 Rubella, combinations with mumps, live attenuated
    J07BK Varicella zoster vaccines
      J07BK01 Varicella, live attenuated
        D08777 Freeze-dried live attenuated varicella vaccine
      J07BK02 Zoster, live attenuated
      J07BK03 Zoster, purified antigen
        D11562 Freeze-dried recombinant herpes zoster vaccine (prepared from Chinese hamster ovary cells)
    J07BL Yellow fever vaccines
      J07BL01 Yellow fever, live attenuated
        D06347 Yellow fever vaccine (USP)
    J07BM Papillomavirus vaccines
      J07BM01 Papillomavirus (human types 6, 11, 16, 18)
        D10192 Recombinant adsorbed quadrivalent human papillomavirus virus-like particle vaccine (yeast origin)
      J07BM02 Papillomavirus (human types 16, 18)
        D10212 Recombinant adsorbed bivalent human papillomavirus-like particle vaccine (derived from Trichoplusia ni cells)
      J07BM03 Papillomavirus (human types 6, 11, 16, 18, 31, 33, 45, 52, 58)
        D11863 Human papillomavirus 9-valent vaccine, recombinant
    J07BN Covid-19 vaccines
      J07BN01 Covid-19, RNA-based vaccine
        D11971 Tozinameran (JAN)
        D12114 Elasomeran (JAN)
        D12610 Ufrenmeran (JAN/INN)
      J07BN02 Covid-19, viral vector, non-replicating
        D12115 COVID-19 vaccine (ChAdOx1-S [recombinant])
        D12129 COVID-19 vaccine (Ad26.COV2-S [recombinant])
      J07BN03 Covid-19, inactivated virus
      J07BN04 Covid-19, protein subunit
        D12336 SARS-CoV-2 Spike glycoprotein vaccine antigen nvx-cov2373
      J07BN05 Covid-19, virus-like particles
    J07BP Chikungunya vaccines
      J07BP01 Chikungunya, live attenuated
      J07BP02 Chikungunya, virus-like particles
    J07BX Other viral vaccines
      J07BX01 Smallpox and mpox vaccines
        D05295 Smallpox vaccine (USP)
        D06510 Freeze-dried smallpox vaccine (JAN)
        D06511 Freeze-dried smallpox vaccine prepared in cell culture (JP19)
      J07BX02 Ebola vaccines
      J07BX04 Dengue virus vaccines
        D12227 Dengue tetravalent vaccine, live
      J07BX05 Respiratory syncytial virus vaccines
        D12607 Respiratory syncytial virus vaccine
      J07BX06 Enterovirus 71 vaccines
  J07C BACTERIAL AND VIRAL VACCINES, COMBINED
    J07CA Bacterial and viral vaccines, combined
      J07CA01 Diphtheria-poliomyelitis-tetanus
      J07CA02 Diphtheria-pertussis-poliomyelitis-tetanus
        D10214 Adsorbed diphtheria-purified pertussis-tetanus-inactivated polio combined vaccine
      J07CA03 Diphtheria-rubella-tetanus
      J07CA04 Haemophilus influenzae b and poliomyelitis
      J07CA05 Diphtheria-hepatitis b-pertussis-tetanus
        D12585 Adsorbed diphtheria-purified pertussis-tetanus-inactivate polio-haemophilus type b conjugate combined vaccine
      J07CA06 Diphtheria-Haemophilus influenzae b-pertussis-poliomyelitis-tetanus
      J07CA07 Diphtheria-hepatitis B-tetanus
      J07CA08 Haemophilus influenzae b and hepatitis B
      J07CA09 Diphtheria-Haemophilus influenzae b-pertussis-poliomyelitis-tetanus-hepatitis B
      J07CA10 Typhoid-hepatitis A
      J07CA11 Diphtheria-Haemophilus influenzae b-pertussis-tetanus-hepatitis B
      J07CA12 Diphtheria-pertussis-poliomyelitis-tetanus-hepatitis B
      J07CA13 Diphtheria-Haemophilus influenzae b-pertussis-tetanus-hepatitis B-meningococcus A + C
  J07X OTHER VACCINES
    J07XA Parasitic vaccines
      J07XA01 Malaria vaccines

## L ANTINEOPLASTIC AND IMMUNOMODULATING AGENTS
L01 ANTINEOPLASTIC AGENTS
  L01A ALKYLATING AGENTS
    L01AA Nitrogen mustard analogues
      L01AA01 Cyclophosphamide [DG:DG00675]
        D07760 Cyclophosphamide (INN)
        D00287 Cyclophosphamide (USP)
      L01AA02 Chlorambucil
        D00266 Chlorambucil (JAN/USP/INN)
      L01AA03 Melphalan [DG:DG00676]
        D00369 Melphalan (JP19/USP/INN)
        D08173 Melphalan hydrochloride
      L01AA05 Chlormethine [DG:DG00677]
        D07671 Chlormethine (INN)
        D04872 Mechlorethamine hydrochloride (USP)
      L01AA06 Ifosfamide
        D00343 Ifosfamide (JAN/USP/INN)
      L01AA07 Trofosfamide
        D07252 Trofosfamide (INN)
      L01AA08 Prednimustine
        D05602 Prednimustine (USAN/INN)
      L01AA09 Bendamustine [DG:DG00678]
        D07501 Bendamustine (INN)
        D07085 Bendamustine hydrochloride (JAN/USAN)
        D11661 Bendamustine hydrochloride hydrate (JAN)
      L01AA10 Melphalan flufenamide [DG:DG03115]
        D11865 Melphalan flufenamide (USAN/INN)
        D11870 Melphalan flufenamide hydrochloride (USAN)
    L01AB Alkyl sulfonates
      L01AB01 Busulfan
        D00248 Busulfan (JP19/USP/INN)
      L01AB02 Treosulfan
        D07253 Treosulfan (JAN/USAN/INN)
      L01AB03 Mannosulfan
        D07071 Mannosulfan (INN)
    L01AC Ethylene imines
      L01AC01 Thiotepa
        D00583 Thiotepa (JAN/USP/INN)
      L01AC02 Triaziquone
        D07254 Triaziquone (INN)
      L01AC03 Carboquone
        D01270 Carboquone (JAN/INN)
    L01AD Nitrosoureas [DG:DG01724]
      L01AD01 Carmustine
        D00254 Carmustine (JAN/USP/INN)
      L01AD02 Lomustine
        D00363 Lomustine (JAN/USP/INN)
      L01AD03 Semustine
        D05822 Semustine (USAN/INN)
      L01AD04 Streptozocin
        D05932 Streptozocin (JAN/USAN/INN)
      L01AD05 Fotemustine
        D07255 Fotemustine (INN/BAN)
      L01AD06 Nimustine [DG:DG00679]
        D08276 Nimustine (INN)
        D01059 Nimustine hydrochloride (JAN)
      L01AD07 Ranimustine
        D01760 Ranimustine (JAN/INN)
      L01AD08 Uramustine
        D06265 Uracil mustard (USAN)
    L01AG Epoxides
      L01AG01 Etoglucid
        D07256 Etoglucid (INN)
    L01AX Other alkylating agents
      L01AX01 Mitobronitol
        D02020 Mitobronitol (JAN/INN)
      L01AX02 Pipobroman
        D00467 Pipobroman (JAN/USAN/INN)
      L01AX03 Temozolomide
        D06067 Temozolomide (JP19/USAN/INN)
      L01AX04 Dacarbazine [DG:DG00680]
        D00288 Dacarbazine (JAN/USP/INN)
        D07772 Dacarbazine citrate
  L01B ANTIMETABOLITES
    L01BA Folic acid analogues
      L01BA01 Methotrexate [DG:DG00681]
        D00142 Methotrexate (JP19/USP/INN)
        D02115 Methotrexate sodium
      L01BA03 Raltitrexed
        D01064 Raltitrexed (JAN/USAN/INN)
      L01BA04 Pemetrexed [DG:DG00682]
        D07472 Pemetrexed (INN)
        D03828 Pemetrexed disodium (USAN)
        D06503 Pemetrexed sodium hydrate (JAN)
        D10596 Pemetrexed sodium hemipentahydrate (JAN)
        D11352 Pemetrexed tromethamine (USAN)
        D13147 Pemetrexed dipotassium heptahydrate
      L01BA05 Pralatrexate
        D05589 Pralatrexate (JAN/USAN/INN)
    L01BB Purine analogues
      L01BB02 Mercaptopurine [DG:DG00683]
        D04931 Mercaptopurine (INN)
        D00161 Mercaptopurine (USP)
      L01BB03 Tioguanine [DG:DG00684]
        D08603 Tioguanine (INN)
        D06109 Thioguanine (USP)
      L01BB04 Cladribine
        D01370 Cladribine (JAN/USP/INN)
      L01BB05 Fludarabine [DG:DG00685]
        D07966 Fludarabine (INN)
        D01907 Fludarabine phosphate (JAN/USP)
      L01BB06 Clofarabine
        D03546 Clofarabine (JAN/USAN/INN)
      L01BB07 Nelarabine
        D05134 Nelarabine (JAN/USAN/INN)
    L01BC Pyrimidine analogues
      L01BC01 Cytarabine [DG:DG00686]
        D00168 Cytarabine (JP19/USP/INN)
        D03046 Cytarabine ocfosfate hydrate (JAN)
        D03637 Cytarabine hydrochloride (USAN)
      L01BC02 Fluorouracil [DG:DG00687]
        D00584 Fluorouracil (JP19/USP/INN)
        D07974 Fluorouracil sodium salt
      L01BC03 Tegafur
        D01244 Tegafur (JP19/USAN/INN)
      L01BC04 Carmofur
        D01784 Carmofur (JP19/INN)
      L01BC05 Gemcitabine [DG:DG00688]
        D02368 Gemcitabine (USAN/INN)
        D01155 Gemcitabine hydrochloride (JAN/USP)
        D10222 Gemcitabine elaidate (USAN/INN)
      L01BC06 Capecitabine
        D01223 Capecitabine (JAN/USP/INN)
      L01BC07 Azacitidine
        D03021 Azacitidine (JAN/USAN/INN)
      L01BC08 Decitabine
        D03665 Decitabine (USAN/INN)
      L01BC09 Floxuridine
        D04197 Floxuridine (USP/INN)
      L01BC52 Fluorouracil, combinations
      L01BC53 Tegafur, combinations
        D02131 Tegafur and uracil
        D06399 Tegafur, gimeracil and oteracil potassium
      L01BC58 Decitabine, combinations
        D11848 Decitabine and cedazuridine
      L01BC59 Trifluridine, combinations
        D10526 Trifluridine and tipiracil hydrochloride
  L01C PLANT ALKALOIDS AND OTHER NATURAL PRODUCTS
    L01CA Vinca alkaloids and analogues [DG:DG01965]
      L01CA01 Vinblastine [DG:DG00689]
        D08675 Vinblastine (INN)
        D01068 Vinblastine sulfate (JP19/USP)
      L01CA02 Vincristine [DG:DG00690]
        D08679 Vincristine (INN)
        D02197 Vincristine sulfate (JP19/USP)
      L01CA03 Vindesine [DG:DG00691]
        D06304 Vindesine (USAN/INN)
        D01769 Vindesine sulfate (JAN/USAN)
      L01CA04 Vinorelbine [DG:DG00692]
        D08680 Vinorelbine (INN)
        D01935 Vinorelbine tartrate (USP)
      L01CA05 Vinflunine
        D09032 Vinflunine ditartrate (USAN)
      L01CA06 Vintafolide
        D10434 Vintafolide (USAN/INN)
    L01CB Podophyllotoxin derivatives
      L01CB01 Etoposide [DG:DG00693]
        D00125 Etoposide (JP19/USP/INN)
        D04107 Etoposide phosphate (USAN)
      L01CB02 Teniposide
        D02698 Teniposide (USP/INN)
    L01CC Colchicine derivatives
      L01CC01 Demecolcine
        C11250 Demecolcine
    L01CD Taxanes
      L01CD01 Paclitaxel
        D00491 Paclitaxel (JAN/USP/INN)
      L01CD02 Docetaxel [DG:DG00694]
        D07866 Docetaxel (JAN/INN)
        D02165 Docetaxel (USP)
      L01CD03 Paclitaxel poliglumex
        D05333 Paclitaxel poliglumex (USAN/INN)
      L01CD04 Cabazitaxel [DG:DG00695]
        D09755 Cabazitaxel (USAN/INN)
        D10452 Cabazitaxel acetonate (JAN)
      L01CD51 Paclitaxel and encequidar
    L01CE Topoisomerase 1 (TOP1) inhibitors [DG:DG01526]
      L01CE01 Topotecan [DG:DG00725]
        D08618 Topotecan (BAN)
        D02168 Topotecan hydrochloride (USAN)
      L01CE02 Irinotecan [DG:DG00726]
        D08086 Irinotecan (INN)
        D01061 Irinotecan hydrochloride (USP)
        D10642 Irinotecan sucrosofate (USAN)
      L01CE03 Etirinotecan pegol [DG:DG01267]
        D10367 Etirinotecan pegol (USAN/INN)
        D10422 Etirinotecan pegol tetrahydrochloride (USAN)
        D10427 Etirinotecan pegol tetratriflutate (USAN)
      L01CE04 Belotecan
        D03225 Belotecan hydrochloride (USAN)
    L01CX Other plant alkaloids and natural products
      L01CX01 Trabectedin
        D06199 Trabectedin (JAN/USAN/INN)
  L01D CYTOTOXIC ANTIBIOTICS AND RELATED SUBSTANCES
    L01DA Actinomycines
      L01DA01 Dactinomycin
        D00214 Dactinomycin (USP)
    L01DB Anthracyclines and related substances [DG:DG01682]
      L01DB01 Doxorubicin [DG:DG00696]
        D03899 Doxorubicin (USAN/INN)
        D01275 Doxorubicin hydrochloride (JP19/USP)
      L01DB02 Daunorubicin [DG:DG00697]
        D07776 Daunorubicin (INN)
        D01264 Daunorubicin hydrochloride (JP19/USP)
        D10787 Daunorubicin citrate
      L01DB03 Epirubicin [DG:DG00698]
        D07901 Epirubicin (INN)
        D02214 Epirubicin hydrochloride (JP19/USP)
      L01DB04 Aclarubicin [DG:DG00699]
        D02756 Aclarubicin (USAN/INN)
        D01911 Aclarubicin hydrochloride (JP19)
      L01DB05 Zorubicin
        D06386 Zorubicin hydrochloride (USAN)
      L01DB06 Idarubicin [DG:DG00700]
        D08062 Idarubicin (INN)
        D01747 Idarubicin hydrochloride (JP19/USP)
      L01DB07 Mitoxantrone [DG:DG00701]
        D08224 Mitoxantrone (INN)
        D02166 Mitoxantrone hydrochloride (JAN/USP)
      L01DB08 Pirarubicin [DG:DG00702]
        D01885 Pirarubicin (JP19/INN)
